3-(glutathion-S-yl)-3-methylhexan-1-ol (cpd33901) in ModelSEED biochemistry

formula C17H30N3O7S, charge -1, mass 420.5; SMILES CCCC(C)(CCO)SC[C@H](NC(=O)CC[C@H]([NH3+])C(=O)[O-])C(=O)NCC(=O)[O-]; InChIKey NJNGQWPDGNWCCL-FAGLKTCQSA-M

Synonyms: 3-(glutathion-S-yl)-3-methylhexanol

MetaCyc CPD-21199

Formed in:
- H2O [inside] + ATP [inside] + 3-(glutathion-S-yl)-3-methylhexan-1-ol [inside] => ADP [inside] + Phosphate [inside] + H+ [inside] + 3-(glutathion-S-yl)-3-methylhexan-1-ol [outside] (rxn42890, EC 7.6.2.3)
- H2O [inside] + ATP [inside] + 3-(glutathion-S-yl)-3-methylhexan-1-ol [outside] => ADP [inside] + Phosphate [inside] + H+ [inside] + 3-(glutathion-S-yl)-3-methylhexan-1-ol [inside] (rxn58691)
- GSH + 3-methylhexane-1,3-diol <=> H2O + 3-(glutathion-S-yl)-3-methylhexan-1-ol (rxn59733)
Consumed in:
- H2O + 3-(glutathion-S-yl)-3-methylhexan-1-ol <=> L-Glutamate + 3-methyl-3-sulfanylhexan-1-ol-[Cys-Gly] conjugate (rxn44650)